MST1 (serine/threonine kinase 4)
Homo sapiens, iPTMnet

Substrates (phosphorylation sites) (3):
- H2BC3 (H2B clustered histone 3): S15 (SIGNOR); PMID 21212262
- STK38 (serine/threonine kinase 38): T444 (neXtProt); PMID 19062280, 19836237, 21730291
- STK4 (serine/threonine kinase 4): T183 (SIGNOR); PMID 11805089
